Predicted HumanCyc pathway for arginine degradation
Computational prediction of human metabolic pathways from the complete human genome. Pedro Romero, et al. Genome Biol. 2005;6(1):R2-R2. PMC549063, F2

Predicted HumanCyc pathway for arginine degradation. The computer icon in the upper-right corner indicates this pathway was predicted computationally. Neither enzyme names nor gene names are drawn adjacent to the first three reactions of this pathway to indicate that these steps are pathway holes, meaning no enzyme has been identified for these steps in the human genome. The graphic at the bottom indicates the positions of genes within this pathways on the human chromosomes. Moving the mouse over a gene in the webpage for this diagram will identify the gene and the chromosome.
